SynGO synapse annotation of Efnb2
Organism: Rattus norvegicus
Type: Gene Ontology causal activity model
Rationale: EphrinB2 is required in presynaptic neurons to mediate the formation of presynaptic specializations in response to postsynaptic EphB2 receptors (Fig. 1A,B). Knock-down of ephrinB2 reduces the overall density of presynaptic sites (Fig. 4A,D,E).. Experimental description: "Primary dissociated cortical neurons were prepared from embryonic day 17 (E17) to E18 rats."
Gene products: Efnb2

Annotated activities:
1. activity of Efnb2 [RNAi, cell-based assay, confocal microscopy: PMID 19915143]
   part of: presynapse assembly (occurs in glutamatergic synapse (part of hippocampal formation)) [PMID 19915143]